Relations of Homo sapiens WRAP53 in Comparative Toxicogenomics Database, through Pathway Commons
Gene-to-gene relations here were derived automatically, often by joining two papers through a shared chemical. They need not mean that one gene acts on the other.

WRAP53 has its expression controlled by INS [PMID 28628672].
WRAP53 is affected by 2,3,7,8-tetrachlorodibenzodioxine [PMID 22574217]; 3-isobutyl-1-methyl-7H-xanthine [PMID 28628672]; FR900359 [PMID 37730182]; N(alpha)-methyl-L-tryptophan [PMID 31054353]; Selenium [PMID 19244175]; Vitamin E [PMID 19244175]; atrazine [PMID 22378314]; benzo[a]pyrene [PMID 22316170]; bisphenol A [PMID 28628672]; caffeine [PMID 35688186]; calcitriol [PMID 21592394]; coumarin [PMID 35688186]; coumestrol [PMID 19167446]; deoxynivalenol [PMID 31863870]; dexamethasone [PMID 28628672]; diazinon [PMID 22964155]; indometacin [PMID 28628672]; leflunomide [PMID 28988120]; pesticide; sodium arsenite [PMID 34032870]; sunitinib [PMID 31533062]; temozolomide [PMID 31758290]; testosterone [PMID 21592394]; valproic acid [PMID 25979313].